Relations of Homo sapiens KLC2 in Comparative Toxicogenomics Database, through Pathway Commons
Pathway Commons computed the links between genes from records about chemicals. Many just mean that two genes share a chemical or a treatment in the cited papers.

KLC2 has its expression controlled by INS [PMID 28628672]; PIK3CA [PMID 20453058].
KLC2 has its state changed by OGA.
KLC2 is affected by 17beta-estradiol [PMID 22574217]; 3-isobutyl-1-methyl-7H-xanthine [PMID 28628672]; FR900359 [PMID 37730182]; aristolochic acid A [PMID 33212167]; benzo[a]pyrene [PMID 27901495]; bisphenol A [PMID 25181051, 28628672, 30903817]; caffeine [PMID 35688186]; cyclosporin A [PMID 25562108]; dexamethasone [PMID 28628672]; diazinon [PMID 22964155]; dicrotophos [PMID 28302478]; doxorubicin [PMID 29803840]; enzyme inhibitor [PMID 23301498]; indometacin [PMID 28628672]; ivermectin [PMID 32959892]; paracetamol [PMID 22230336, 29067470]; perfluorononanoic acid [PMID 32588087]; quercetin [PMID 35688186]; silicon dioxide [PMID 34973136]; sodium dodecyl sulfate [PMID 31734321]; sunitinib [PMID 31533062]; valproic acid [PMID 23527032, 29154799].